Curated chemical-gene interactions, Comparative Toxicogenomics Database
Organism: Mus musculus

The compound results in increased expression of:
- Nr5a2 (PMID 24459144)

Effects on cell and tissue processes:
- the compound promotes the reaction [CD 437 promotes the reaction [[ASCL1 protein co-treated with POU3F2 protein co-treated with NEUROG2 protein] results in increased neurogenesis]], in Embryonic Structures, Fibroblasts, Cells, Cultured (PMID 24459144)
- Tretinoin promotes the reaction [the compound promotes the reaction [CD 437 promotes the reaction [[ASCL1 protein co-treated with POU3F2 protein co-treated with NEUROG2 protein] results in increased neurogenesis]]], in Embryonic Structures, Fibroblasts, Cells, Cultured (PMID 24459144)

Compound: 1,2-dilauroylphosphatidylcholine (MeSH C015153)
